Left side:
- N-octadecanoyl-1-(9Z-octadecenoyl)-sn-glycero-3-phosphoethanolamine [N-stearoyl-1-oleoyl-sn-glycero-3-phosphoethanolamine(1−)]: CHEBI:85219; formula C41H79NO8P, charge -1; SMILES CCCCCCCC/C=C\CCCCCCCC(=O)OC[C@@H](O)COP(=O)([O-])OCCNC(=O)CCCCCCCCCCCCCCCCC
- H2O [water]: CHEBI:15377; formula H2O, charge 0; SMILES O
Right side:
- N-octadecanoyl-sn-glycero-3-phospho-ethanolamine [N-octadecanoyl-sn-glycero-3-phosphoethanolamine(1−)]: CHEBI:85227; formula C23H47NO7P, charge -1; SMILES CCCCCCCCCCCCCCCCCC(=O)NCCOP(=O)([O-])OC[C@H](O)CO
- (9Z)-octadecenoate [oleate]: CHEBI:30823; formula C18H33O2, charge -1; SMILES CCCCCCCC/C=C\CCCCCCCC(=O)[O-]
- H(+) [hydron]: CHEBI:15378; formula H, charge 1; SMILES [H+]
Reaction SMILES (left to right): CCCCCCCC/C=C\CCCCCCCC(=O)OC[C@@H](O)COP(=O)([O-])OCCNC(=O)CCCCCCCCCCCCCCCCC.[H]O[H]>>CCCCCCCCCCCCCCCCCC(=O)NCCOP(=O)([O-])OC[C@H](O)CO.CCCCCCCC/C=C\CCCCCCCC(=O)[O-].[H+]
Status: approved, chemically balanced.

Enzymes curated in Swiss-Prot (3 proteins, 3 organisms):
- Mus musculus (Mouse): Abhd4, (Lyso)-N-acylphosphatidylethanolamine lipase (Q8VD66; physiological direction left-to-right; experimental; PMID:16818490)
- Bos taurus (Bovine): ABHD4, (Lyso)-N-acylphosphatidylethanolamine lipase (Q5EA59; physiological direction left-to-right; by similarity)
- Homo sapiens (Human): ABHD4, (Lyso)-N-acylphosphatidylethanolamine lipase (Q8TB40; physiological direction left-to-right; by similarity)

Literature: PMID:16818490

These participants make up RHEA:45388: N-octadecanoyl-1-(9Z-octadecenoyl)-sn-glycero-3-phosphoethanolamine + H2O = N-octadecanoyl-sn-glycero-3-phospho-ethanolamine + (9Z)-octadecenoate + H(+)
Specific form of: N,1-diacyl-sn-glycero-3-phosphoethanolamine + H2O = N-acyl-sn-glycero-3-phosphoethanolamine + a fatty acid + H(+) (RHEA:45420)
